Thermodynamics of the reactions of phosphoribosylaminoimidazole carboxylase (EC 4.1.1.21), NIST TECRDB

Aminoimidazole ribotide + CO2 = 1-(5-Phospho-D-ribosyl)-5-amino-4-imidazolecarboxylate
  +92MEY
  - K' 1.8, T 310.15 K, pH 7.8, rating E